Receptor: CD84
Organism: Homo sapiens
Protein name: SLAM family member 5

Ligands in cell-cell communication lists:
- CD84 (SLAM family member 5): listed by ConnectomeDB2025, ICELLNET v2, connectomeDB2020; SLAM; plasma membrane ligand; PMID 21219180, 11564780